Reaction: H2O + dCMP <-> Phosphate + 2'-Deoxycytidine (SABIO-RK)

Bos taurus: 5'-nucleotidase (EC 3.1.3.5). Source: Biochemical and mass spectrometric characterization of soluble ecto-5'-nucleotidase from bull seminal plasma (PMID 12608891).
  - dCMP + H2O => Phosphate + 2'-Deoxycytidine; tissue prostate fluid; rate law Michaelis-Menten; pH 7.5, 37 °C; Km(dCMP) 5e-05 ± 4e-06 M, concentration(unknown compound) 1.6e-05 to 2.6e-05 mg/ml, Vmax/Km(dCMP) 0.4367 ± 0.04633 katal M^-1 g^-1, Vmax 2.183e-05 ± 1e-06 katal g^-1
  - H2O + dCMP => Phosphate + 2'-Deoxycytidine; tissue prostate fluid; rate law Michaelis-Menten; pH 7.5, 37 °C; Vmax 5.333e-05 ± 4.5e-06 katal g^-1, Km(dCMP) 4e-05 ± 3e-06 M, concentration(unknown compound) 1.6e-05 to 0.026 mg/ml, Vmax/Km(dCMP) 1.333 ± 0.096 katal M^-1 g^-1
  - H2O + dCMP => 2'-Deoxycytidine + Phosphate; tissue prostate fluid; rate law Michaelis-Menten; pH 7.5, 37 °C; Vmax 8.667e-05 ± 1.233e-05 katal g^-1, Vmax/Km(dCMP) 2.889 ± 0.1977 katal M^-1 g^-1, Km(dCMP) 3e-05 ± 3e-06 M, concentration(unknown compound) 1.6e-05 to 2.6e-05 mg/ml
  - dCMP + H2O => 2'-Deoxycytidine + Phosphate; tissue prostate fluid; rate law Michaelis-Menten; pH 7.5, 37 °C; Vmax/Km(dCMP) 2.117 ± 0.3127 katal M^-1 g^-1, Km(dCMP) 6e-05 ± 8e-06 M, concentration(unknown compound) 1.6e-05 to 2.6e-05 mg/ml, Vmax 0.000127 ± 7.5e-06 katal g^-1
Escherichia coli: acid phosphatase (EC 3.1.3.2), aphA (P0AE22). Source: Biochemical characterization of the class B acid phosphatase (AphA) of Escherichia coli MG1655 (PMID 16297670).
  - dCMP + H2O => 2'-Deoxycytidine + Phosphate; rate law Michaelis-Menten; recombinant; pH 6, 37 °C; Km(dCMP) 3.5e-05 M, concentration(unknown compound) 1.42e-08 M, kcat/Km(dCMP) 7.4e+05 M^-1 s^-1, kcat 26 s^-1
Escherichia coli: 5'-nucleotidase (EC 3.1.3.5).
  - dCMP + H2O => 2'-Deoxycytidine + Phosphate; rate law Michaelis-Menten; pH 8, 37 °C; Vmax 8.833e-06 ± 3.333e-07 mol s^-1 g^-1, concentration(Co2+) 0.0005 M, concentration(unknown compound) 0.00125 to 0.01 mg/ml, concentration(dCMP) 5e-06 to 0.002 M, kcat/Km(dCMP) 6420 M^-1 s^-1, Km(dCMP) 3.6e-05 ± 2e-06 M, kcat 0.23 ± 0.01 s^-1
Homo sapiens: 5'-nucleotidase (EC 3.1.3.5). Source: Human placental cytoplasmic 5'-nucleotidase. Kinetic properties and inhibition (PMID 3001058).
  - dCMP + H2O => Phosphate + 2'-Deoxycytidine; tissue placenta; rate law Michaelis-Menten; pH 7.4, 37 °C; concentration(dCMP) 5e-06 to 0.0001 M, Vmax 0.0001833 mol s^-1 g^-1, Km(dCMP) 2.3e-05 M, concentration(unknown compound) 0.001 to 0.0167 mg/ml
Saccharomyces cerevisiae: 5'-deoxynucleotidase (EC 3.1.3.89), YGK1 (P53144). Source: Structural and biochemical characterization of the yeast HD domain containing protein YGK1 reveals a metal-dependent nucleoside 5'-monophosphatase (PMID 29752939).
  - dCMP + H2O => 2'-Deoxycytidine + Phosphate; cofactor Co2+; recombinant; 30 °C; Km(dCMP) 0.00036 ± 5e-06 M, kcat 0.28 ± 0.018 s^-1, Vmax 1.417e-06 ± 3e-07 mol s^-1 g^-1, kcat/Km(dCMP) 780 M^-1 s^-1, concentration(unknown compound) 1e-07 M, concentration(dCMP) 1e-05 to 0.005 M, concentration(Co2+) 0.0001 M